Text mining of the figure suggests these Homo sapiens genes: ATM, SOD1, YAP1, SRM

Caption: Oxidative stress signaling in phytopathogenic fungi.Extracellular ROS increase [Ca2+]cyt signatures, which act as secondary messengers in signaling cascades. Ca2+ binds to calmodulin, followed by calcineurin activation via the Ca2+-calmodulin-calcineurin pathway. Calcineurin-mediated dephosphorylation triggers nuclear localization of the Crz1 transcription factor for transcriptional activation of stress response and cell wall integrity genes. In the cytosol, freely diffusing H2O2 is perceived by the redox-sensitive thiols of glutathione peroxidases (Gpx), which oxidize cysteine thiols of Yap1 in a redox cascade and disrupt the Yap1–Crm1 complex. Oxidized Yap1 translocates to the nucleus and transcriptionally regulates antioxidant genes. Other transcription factors such as AflRsmA, Tps1, and MsnA2/MsnA4 are also involved in oxidative stress tolerance; however, their upstream activation mechanisms remain unclear. The ATM/Mec1-mediated activation of Cds/Dun1 kinase leads to phosphorylation-triggered nuclear localization of SOD1, which prevents DNA damage and regulates catalase gene expression. A histidine sensor kinase (Bos1/Sln1) phosphorylates Ypd1, which activates Skn7 in a phosphorelay to work with Yap1 against oxidative stress. In parallel, Bos1 initiates a MAPK phosphorelay involving MAP2Ks such as VdPbs2 and FvBck1, as well as PsMPK7, Sak1, SRM1 (a Hog1 homolog), and Pmk1, which are essential for antioxidation and for the regulation of aflatoxin biosynthesis-related transcription factors AtfA/AtfB. Coordinated activation of these signaling cascades orchestrates oxidative stress defense response in fungi.
Paper: Surviving the odds: From perception to survival of fungal phytopathogens under host-generated oxidative burst. Yeshveer Singh, et al. Plant Commun. 2021 May 10;2(3):100142. PMC8132124, F3
Pathway figure: Surviving the odds: From perception to survival of fungal phytopathogens under host-generated oxidative burst
